4,4',4''-(4-propyl-((1)H)-pyrazole-1,3,5-triyl) tris-phenol
Bos taurus, Comparative Toxicogenomics Database, MeSH C486184

4,4',4''-(4-propyl-((1)H)-pyrazole-1,3,5-triyl) tris-phenol results in increased phosphorylation of protein:
- MAPK1, MAPK3 (PMID 15615701)

4,4',4''-(4-propyl-((1)H)-pyrazole-1,3,5-triyl) tris-phenol results in increased activity of protein:
- NOS3 (PMID 15615701)

Interactions in context:
- 2-(2-amino-3-methoxyphenyl)-4H-1-benzopyran-4-one inhibits the reaction [4,4',4''-(4-propyl-((1)H)-pyrazole-1,3,5-triyl) tris-phenol results in increased phosphorylation of MAPK1 protein] (PMID 15615701)
- 5,11-diethyl-5,6,11,12-tetrahydrochrysene-2,8-diol inhibits the reaction [4,4',4''-(4-propyl-((1)H)-pyrazole-1,3,5-triyl) tris-phenol results in increased phosphorylation of MAPK1 protein] (PMID 15615701)
- Fulvestrant inhibits the reaction [4,4',4''-(4-propyl-((1)H)-pyrazole-1,3,5-triyl) tris-phenol results in increased phosphorylation of MAPK1 protein] (PMID 15615701)
- 2-(2-amino-3-methoxyphenyl)-4H-1-benzopyran-4-one inhibits the reaction [4,4',4''-(4-propyl-((1)H)-pyrazole-1,3,5-triyl) tris-phenol results in increased phosphorylation of MAPK3 protein] (PMID 15615701)
- 5,11-diethyl-5,6,11,12-tetrahydrochrysene-2,8-diol inhibits the reaction [4,4',4''-(4-propyl-((1)H)-pyrazole-1,3,5-triyl) tris-phenol results in increased phosphorylation of MAPK3 protein] (PMID 15615701)
- Fulvestrant inhibits the reaction [4,4',4''-(4-propyl-((1)H)-pyrazole-1,3,5-triyl) tris-phenol results in increased phosphorylation of MAPK3 protein] (PMID 15615701)
- Fulvestrant inhibits the reaction [4,4',4''-(4-propyl-((1)H)-pyrazole-1,3,5-triyl) tris-phenol results in increased activity of NOS3 protein] (PMID 15615701)
